MNXR96819: Cobalt (Co+2) ABC transporter (periplasm)

Reaction: H(+) [side 1] + ADP [side 1] + Co(2+) [side 2] + phosphate [side 1] = ATP [side 1] + Co(2+) [side 1] + H2O [side 1]
Mass and charge balanced. Transport between compartments.
Compounds:
- H(+) (MNXM1; mnx:PROTON), H, charge 1, SMILES [H+]
- ADP (MNXM40333; chebi:456216), C10H12N5O10P2, charge -3, SMILES NC1=NC=NC2=C1N=CN2[C@@H]1O[C@H](COP(=O)([O-])OP(=O)([O-])[O-])[C@@H](O)[C@H]1O
- Co(2+) (MNXM90960; chebi:48828), Co, charge 2, SMILES [Co+2]
- phosphate (MNXM9; chebi:43474), HO4P, charge -2, SMILES [H]OP(=O)([O-])[O-]
- ATP (MNXM3; chebi:30616), C10H12N5O13P3, charge -4, SMILES NC1=NC=NC2=C1N=CN2[C@@H]1O[C@H](COP(=O)([O-])OP(=O)([O-])OP(=O)([O-])[O-])[C@@H](O)[C@H]1O
- H2O (WATER; mnx:WATER), H2O, charge 0, SMILES [H]O[H]
EC numbers: 7.2.2

The same reaction in each source database:
- BiGG COBALT2abcpp (Cobalt (Co+2) ABC transporter (periplasm)): ADP C10H12N5O10P2 [cytosol] + H+ [cytosol] + Phosphate [cytosol] + Co2+ [periplasm] = ATP C10H12N5O13P3 [cytosol] + Co2+ [cytosol] + H2O H2O [cytosol]
- MetaCyc TRANS-RXN-459 (Co2+ export): Co2+ [inside] + ATP [inside] + H2O [inside] => Co2+ [outside] + ADP [inside] + phosphate [inside] + H+ [inside]
- ModelSEED rxn08239 (Cobalt (Co+2) ABC transporter (periplasm); COBALT2abcpp; Cobalt (Co+2) ABC transporter): H2O [inside] + ATP [inside] + Co2+ [inside] = ADP [inside] + Phosphate [inside] + H+ [inside] + Co2+ [outside]
